Tfrc
Organism: Rattus norvegicus
Protein name: Transferrin receptor protein 1

Ligands in cell-cell communication lists:
- Tf (Serotransferrin): listed by ConnectomeDB2025; PMID 12210842, 15056661, 6268632, 6270680